Glycerol-3-phosphate dehydrogenase [NAD(+)]  (GPDHC1, UniProt O22216)

Organism: Arabidopsis thaliana
EC: 1.1.1.8

Reactions catalysed
NADH + Hydrogen Ion + Dihydroxyacetone phosphate <=> NAD + Glycerol 3-phosphate

Function
Glycerol-3-phosphate dehydrogenase [NAD(+)] is involved in cell redox homeostasis and is required for maintaining a steady state cellular NADH/NAD+ ratio. It catalyzes the interconversion of glycerone phosphate and glycerol 3-phosphate.